AT1G78690, N-acylphosphatidylethanolamine synthase (Arabidopsis thaliana)

Lipid-related gene in the LIPID MAPS Proteome Database (LMP010643). Gene ID 844205. UniProt Q9ZV87.

Synonyms: F9K20.27; F9K20_27
Alternate names: N-acylphosphatidylethanolamine synthase
EC Number: 2.3.1.-
Function: Acyltransferase that catalyzes the N-acylation of phosphatidylethanolamine to form N-acylphosphatidylethanolamine (N-acyl-PE) (e.g. NAPEs containing C16:0, C16:1, C18:0, and C18:1). Mediates also the formation of acylphosphatidylglycerol (acyl-PG) from lysoglycerophospholipid by O-acylation. Uses acyl- CoA as acyl donors. Acylates 1-acyllysophosphatidylethanolamine (1-acyllyso-PE) and 1-acyllysophosphatidylglycerol (1-acyllyso-PG) at the sn-2-position. {ECO:0000269 PubMed:19447891, ECO:0000269 PubMed:21803774}.
Similarity: Belongs to the taffazin family. {ECO:0000305}.
Subcellular Location: Cell membrane {ECO:0000269 PubMed:19447891}; Single-pass membrane protein {ECO:0000269 PubMed:19447891}.
Tissue Specificity: Essentially present in young tissues. Expressed in roots, cotyledons, leaves, and shoot and root apical meristems. {ECO:0000269 PubMed:19447891}.
KEGG pathways: Glycerophospholipid metabolism
Reactome pathways: Acyl chain remodeling of CL; Glycerophospholipid biosynthesis
GO function: transferase activity, transferring acyl groups (IDA)
GO process: glycerophospholipid metabolic process (IDA); phospholipid biosynthetic process (IEA)
GO component: integral component of membrane (IEA); plasma membrane (IDA)
Domains: Phospholipid/glycerol acyltransferase; Tafazzin